Increase, DNA methyltransferase inhibition
Key event 1619, AOP-Wiki

Level of organisation: Molecular
Upstream events: Succinate Accumulation
Downstream events: Decrease, Global DNA methylation; Increase, DNA double-strand breaks; Epithelial Mesenchymal Transition

Part of:
- DNA methyltransferase inhibition leading to population decline (1) (AOP 336, as molecular initiating event)
- DNA methyltransferase inhibition leading to population decline (2) (AOP 337, as molecular initiating event)
- DNA methyltransferase inhibition leading to population decline (3) (AOP 338, as molecular initiating event)
- DNA methyltransferase inhibition leading to population decline (4) (AOP 339, as molecular initiating event)
- DNA methyltransferase inhibition leading to transgenerational effects (1) (AOP 340, as molecular initiating event)
- DNA methyltransferase inhibition leading to transgenerational effects (2) (AOP 341, as molecular initiating event)
- Succinate dehydrogenase inactivation leads to cancer by promoting EMT (AOP 474, as key event)